A KEGG ortholog group

## Pathways
  Ubiquitin mediated proteolysis (map04120)
  Human papillomavirus infection (map05165)
  Viral carcinogenesis (map05203)

## Diseases
  Angelman syndrome (H01732)

## Functional classification
  KEGG Orthology (KO) > Brite Hierarchies > Protein families: genetic information processing > Ubiquitin system
  Enzymes > 2. Transferases > 2.3  Acyltransferases > 2.3.2  Aminoacyltransferases > 2.3.2.26  HECT-type E3 ubiquitin transferase
  Ubiquitin system > Ubiquitin ligases (E3) > HECT type E3

Name of this ortholog: ubiquitin-protein ligase E3 A
KEGG ortholog K10587
Symbol: UBE3A
EC: 2.3.2.26

## Genes in model organisms
  Homo sapiens (human): UBE3A
  Mus musculus (house mouse): Ube3a
  Drosophila melanogaster (fruit fly): Ube3a
  Rattus norvegicus (rat): Ube3a
  Danio rerio (zebrafish): ube3a

## References
  Yamamoto Y et al. The human E6-AP gene (UBE3A) encodes three potential protein isoforms generated by differential splicing. Genomics 41:263-6 (1997) PMID:9143503
  Mishra A et al. The ubiquitin ligase E6-AP is induced and recruited to aggresomes in response to proteasome inhibition and may be involved in the ubiquitination of Hsp70-bound misfolded proteins. J Biol Chem 284:10537-45 (2009) doi:10.1074/jbc.M806804200
  Mishra A et al. UBE3A/E6-AP regulates cell proliferation by promoting proteasomal degradation of p27. Neurobiol Dis 36:26-34 (2009) doi:10.1016/j.nbd.2009.06.010
